Ortholog: dentin matrix acidic phosphoprotein 1
KEGG ortholog K23328
Symbol: DMP1

[Pathways]
- ECM-receptor interaction (map04512)
- Integrin signaling (map04518)

[Diseases]
- Hypophosphatemic rickets (H00214)
- Autosomal recessive hypophosphatemic rickets (H02139)

[Genes in model organisms]
- Homo sapiens (human): DMP1
- Mus musculus (house mouse): Dmp1
- Rattus norvegicus (rat): Dmp1

[Cross-references]
- GO: 0050840 0005178

[References]
- Hirst KL et al. Elucidation of the sequence and the genomic organization of the human dentin matrix acidic phosphoprotein 1 (DMP1) gene: exclusion of the locus from a causative role in the pathogenesis of dentinogenesis imperfecta type II. Genomics 42:38-45 (1997) PMID:9177774
